SLC25A13: innate immunity interactions
Curated in InnateDB. Organism: Homo sapiens.

ADRB2 interacts with SLC25A13 (physical association). coimmunoprecipitation, epithelial cell, embryonic kidney cell line, PMID 23798571; affinity chromatography technology, PMID 23798571